Lipopolysaccharide biosynthesis in Rickettsia conorii (strain ATCC VR-613 / Malish 7)

Class: Bacterial outer membrane biogenesis

Member: 2-dehydro-3-deoxyphosphooctonate aldolase, gene kdsA (RC0090), UniProt Q92JH7, EC 2.5.1.55
  D-arabinose 5-phosphate + phosphoenolpyruvate + H2O = 3-deoxy-alpha-D-manno-2-octulosonate-8-phosphate + phosphate [RHEA:14053]
  Location: Cytoplasm
  Evidence for the pathway: by sequence model
Member: 3-deoxy-manno-octulosonate cytidylyltransferase, gene kdsB (RC0524), UniProt Q92I96, EC 2.7.7.38
  3-deoxy-alpha-D-manno-oct-2-ulosonate + CTP = CMP-3-deoxy-beta-D-manno-octulosonate + diphosphate [RHEA:23448]
  Location: Cytoplasm
  Function: Activates KDO (a required 8-carbon sugar) for incorporation into bacterial lipopolysaccharide in Gram-negative bacteria.
  Evidence for the pathway: by sequence model
